Compound: ROH
KEGG compound C01335

[Properties]
* Formula: HOR

[Reactions]
* UDP-glucuronate + ROH <=> UDP + beta-D-Glucuronoside (R01383, EC 2.4.1.17)
* UDP-glucose + ROH <=> UDP + beta-D-Glucoside (R03526, EC 2.4.1.35)
* beta-D-Glucoside + H2O <=> D-Glucose + ROH (R03527, EC 3.2.1.21)
* [Reduced NADPH---hemoprotein reductase] + Alkane + Oxygen <=> [Oxidized NADPH---hemoprotein reductase] + ROH + H2O (R04122, EC 1.14.14.1)
* Tryparedoxin + ROOH <=> Tryparedoxin disulfide + H2O + ROH (R08360, EC 1.11.1.-)
* Trypanothione + ROOH <=> Trypanothione disulfide + H2O + ROH (R08362, EC 1.11.1.-)
* beta-D-Mannoside + H2O <=> ROH + D-Mannose (R08613, EC 3.2.1.25)
* Alkane + Hydrogen peroxide <=> ROH + H2O (R09507, EC 1.11.2.1)
* Thioredoxin + ROOH <=> Thioredoxin disulfide + H2O + ROH (R12570, EC 1.11.1.24)
* Glutaredoxin + ROOH <=> Glutaredoxin disulfide + H2O + ROH (R12571, EC 1.11.1.25)
* 2 Glutathione + ROOH <=> Glutathione disulfide + H2O + ROH (R12578, EC 1.11.1.27)
* NADH + ROOH + H+ <=> NAD+ + H2O + ROH (R12579, EC 1.11.1.26)
* [Protein]-N6-[(R)-dihydrolipoyl]-L-lysine + ROOH <=> Protein N6-(lipoyl)lysine + H2O + ROH (R12602, EC 1.11.1.28)
* Enzyme N6-(dihydrolipoyl)lysine + ROOH <=> Enzyme N6-(lipoyl)lysine + H2O + ROH (R12603, EC 1.11.1.28)

[Comment]
* Generic compound in reaction hierarchy
* R = alkyl group
* R = aromatic group

[Cross-references]
* PubChem: 4543
